1'-acetoxychavicol acetate
Homo sapiens, Comparative Toxicogenomics Database, MeSH C047948

1'-acetoxychavicol acetate results in increased phosphorylation of protein:
- MAPK1, MAPK3 (PMID 24480522)

1'-acetoxychavicol acetate results in decreased activity of protein:
- RELA (PMID 15905586)

Interactions in context:
- 1'-acetoxychavicol acetate inhibits the reaction [TNF protein results in increased expression of BCL2 protein] (PMID 15905586)
- 1'-acetoxychavicol acetate inhibits the reaction [TNF protein results in increased expression of BCL2A1 protein] (PMID 15905586)
- 1'-acetoxychavicol acetate inhibits the reaction [TNF protein results in increased expression of BCL2L1 protein] (PMID 15905586)
- 1'-acetoxychavicol acetate inhibits the reaction [TNF protein results in increased expression of BIRC2 protein] (PMID 15905586)
- 1'-acetoxychavicol acetate inhibits the reaction [TNF protein results in increased expression of BIRC3 protein] (PMID 15905586)
- 1'-acetoxychavicol acetate inhibits the reaction [TNF protein results in increased expression of BIRC5 protein] (PMID 15905586)
- 1'-acetoxychavicol acetate inhibits the reaction [TNF protein results in increased expression of CCND1 protein] (PMID 15905586)
- 1'-acetoxychavicol acetate inhibits the reaction [TNF protein results in increased expression of CFLAR protein] (PMID 15905586)
- 1'-acetoxychavicol acetate inhibits the reaction [TNF protein results in increased activity of CHUK protein] (PMID 15905586)
- 1'-acetoxychavicol acetate inhibits the reaction [TNF protein results in increased expression of ICAM1 protein] (PMID 15905586)
- 1'-acetoxychavicol acetate inhibits the reaction [TNF protein results in increased activity of IKBKB protein] (PMID 15905586)
- 1'-acetoxychavicol acetate inhibits the reaction [TNF protein results in increased expression of IKBKB protein] (PMID 15905586)
- 1'-acetoxychavicol acetate inhibits the reaction [IL1B protein results in increased activity of NFKB1 protein] (PMID 15905586)
- 1'-acetoxychavicol acetate inhibits the reaction [IL1B protein results in increased activity of RELA protein] (PMID 15905586)
- 1'-acetoxychavicol acetate inhibits the reaction [TNF protein results in increased expression of MAP3K14 protein] (PMID 15905586)
- [1'-acetoxychavicol acetate co-treated with Butyric Acid] results in increased phosphorylation of MAPK1 protein (PMID 24480522)
- [1'-acetoxychavicol acetate co-treated with Butyric Acid] results in increased phosphorylation of MAPK3 protein (PMID 24480522)
- 1'-acetoxychavicol acetate inhibits the reaction [TNF protein results in increased expression of MMP9 protein] (PMID 15905586)
- 1'-acetoxychavicol acetate inhibits the reaction [TNF protein results in increased expression of MYC protein] (PMID 15905586)
- 1'-acetoxychavicol acetate inhibits the reaction [Doxorubicin results in increased activity of NFKB1 protein] (PMID 15905586)
- 1'-acetoxychavicol acetate inhibits the reaction [Hydrogen Peroxide results in increased activity of NFKB1 protein] (PMID 15905586)
- 1'-acetoxychavicol acetate inhibits the reaction [Lipopolysaccharides results in increased activity of NFKB1 protein] (PMID 15905586)
- 1'-acetoxychavicol acetate inhibits the reaction [Tetradecanoylphorbol Acetate results in increased activity of NFKB1 protein] (PMID 15905586)
- 1'-acetoxychavicol acetate inhibits the reaction [TNF protein results in increased activity of NFKB1 protein] (PMID 15905586)
- 1'-acetoxychavicol acetate inhibits the reaction [TNF protein results in increased degradation of NFKBIA protein] (PMID 15905586)
- 1'-acetoxychavicol acetate inhibits the reaction [TNF protein results in increased phosphorylation of NFKBIA protein] (PMID 15905586)
- 1'-acetoxychavicol acetate promotes the reaction [TNF protein results in increased cleavage of PARP1 protein] (PMID 15905586)
- 1'-acetoxychavicol acetate inhibits the reaction [TNF protein results in increased expression of PTGS2 protein] (PMID 15905586)
- 1'-acetoxychavicol acetate inhibits the reaction [Doxorubicin results in increased activity of RELA protein] (PMID 15905586)
- 1'-acetoxychavicol acetate inhibits the reaction [Hydrogen Peroxide results in increased activity of RELA protein] (PMID 15905586)
- 1'-acetoxychavicol acetate inhibits the reaction [Lipopolysaccharides results in increased activity of RELA protein] (PMID 15905586)
- 1'-acetoxychavicol acetate inhibits the reaction [Tetradecanoylphorbol Acetate results in increased activity of RELA protein] (PMID 15905586)
- 1'-acetoxychavicol acetate inhibits the reaction [TNF protein affects the localization of RELA protein] (PMID 15905586)
- 1'-acetoxychavicol acetate inhibits the reaction [TNF protein results in increased activity of RELA protein] (PMID 15905586)
- 1'-acetoxychavicol acetate inhibits the reaction [TNF protein results in increased phosphorylation of RELA protein] (PMID 15905586)
- 1'-acetoxychavicol acetate inhibits the reaction [TNF protein results in increased expression of TNFRSF1A protein] (PMID 15905586)
- 1'-acetoxychavicol acetate inhibits the reaction [TNF protein results in increased expression of TRADD protein] (PMID 15905586)
- 1'-acetoxychavicol acetate inhibits the reaction [TNF protein results in increased expression of TRAF1 protein] (PMID 15905586)
- 1'-acetoxychavicol acetate inhibits the reaction [TNF protein results in increased expression of TRAF2 protein] (PMID 15905586)
- 1'-acetoxychavicol acetate inhibits the reaction [TNF protein results in increased expression of VEGFA protein] (PMID 15905586)
- 1'-acetoxychavicol acetate inhibits the reaction [TNF protein results in increased expression of XIAP protein] (PMID 15905586)
- [1'-acetoxychavicol acetate co-treated with Butyric Acid] results in increased phosphorylation of TP53 protein (PMID 24480522)

Effects on cell and tissue processes:
- 1'-acetoxychavicol acetate promotes the reaction [Butyric Acid results in increased apoptotic DNA fragmentation], in Hep G2 Cells (PMID 24480522)
- 1'-acetoxychavicol acetate results in increased apoptotic DNA fragmentation, in Hep G2 Cells (PMID 24480522)
- Butyric Acid promotes the reaction [1'-acetoxychavicol acetate results in increased apoptotic DNA fragmentation], in Hep G2 Cells (PMID 24480522)
- 1'-acetoxychavicol acetate promotes the reaction [Butyric Acid results in decreased cell population proliferation], in Hep G2 Cells (PMID 24480522)
- 1'-acetoxychavicol acetate results in decreased cell population proliferation, in Hep G2 Cells (PMID 24480522)
- [Butyric Acid co-treated with 1'-acetoxychavicol acetate] results in decreased cell population proliferation, in HT29 Cells (PMID 24480522)
- Butyric Acid promotes the reaction [1'-acetoxychavicol acetate results in decreased cell population proliferation], in Hep G2 Cells (PMID 24480522)
- CAT protein inhibits the reaction [1'-acetoxychavicol acetate promotes the reaction [Butyric Acid results in decreased cell population proliferation]], in Hep G2 Cells (PMID 24480522)
- CAT protein inhibits the reaction [Butyric Acid promotes the reaction [1'-acetoxychavicol acetate results in decreased cell population proliferation]], in Hep G2 Cells (PMID 24480522)
- 1'-acetoxychavicol acetate promotes the reaction [Butyric Acid results in increased cellular response to DNA damage stimulus], in Hep G2 Cells (PMID 24480522)
- 1'-acetoxychavicol acetate results in increased cellular response to DNA damage stimulus, in Hep G2 Cells (PMID 24480522)
- Butyric Acid promotes the reaction [1'-acetoxychavicol acetate results in increased cellular response to DNA damage stimulus], in Hep G2 Cells (PMID 24480522)
- 1'-acetoxychavicol acetate promotes the reaction [Butyric Acid results in increased NADPH dehydrogenase (quinone) activity], in Hep G2 Cells (PMID 24480522)
- 1'-acetoxychavicol acetate results in increased NADPH dehydrogenase (quinone) activity, in Hep G2 Cells (PMID 24480522)
- Butyric Acid promotes the reaction [1'-acetoxychavicol acetate results in increased NADPH dehydrogenase (quinone) activity], in Hep G2 Cells (PMID 24480522)
- 1'-acetoxychavicol acetate promotes the reaction [Butyric Acid results in increased reactive oxygen species metabolic process], in Hep G2 Cells (PMID 24480522)
- 1'-acetoxychavicol acetate results in increased reactive oxygen species metabolic process, in Hep G2 Cells (PMID 24480522)
- Butyric Acid promotes the reaction [1'-acetoxychavicol acetate results in increased reactive oxygen species metabolic process], in Hep G2 Cells (PMID 24480522)
- [1'-acetoxychavicol acetate co-treated with Butyric Acid] affects regulation of cAMP-dependent protein kinase activity, in Hep G2 Cells (PMID 24480522)
- CAT protein affects the reaction [[1'-acetoxychavicol acetate co-treated with Butyric Acid] affects regulation of cAMP-dependent protein kinase activity], in Hep G2 Cells (PMID 24480522)
